A compound

Properties
- Formula: C12H10
- Exact mass: 154.0783
- Mol weight: 154.21

Reactions
- this compound + Oxygen + NADH + H+ <=> cis-2,3-Dihydro-2,3-dihydroxybiphenyl + NAD+ (R05263, EC 1.14.12.18)
- this compound + Oxygen + NADPH + H+ <=> cis-2,3-Dihydro-2,3-dihydroxybiphenyl + NADP+ (R05264, EC 1.14.12.18)

Pathways
- Dioxin degradation (map00621)
- Metabolic pathways (map01100)
- Microbial metabolism in diverse environments (map01120)
- Degradation of aromatic compounds (map01220)

Modules
- Biphenyl degradation, biphenyl => 2-oxopent-4-enoate + benzoate (M00543)

Classification
- Pesticides > Pesticides > Fungicides > Others

Name of this compound: Biphenyl
KEGG compound C06588
Also called: Phenylbenzene; 1,1'-Biphenyl; 1,1'-Diphenyl

Cross-references
- CAS: 92-52-4
- PubChem: 8816
- ChEBI: 17097
- PDB-CCD: BNL[PDBj]
- J-GLOBAL: J3.929B
